Class: enzyme

Members:
- spleen associated tyrosine kinase: SYK (spleen associated tyrosine kinase)
- zeta chain of T cell receptor associated protein kinase 70: ZAP70 (zeta chain of T cell receptor associated protein kinase 70)

Target family: Syk family